Type: protein
Organism: Homo sapiens

Targets:
1. [this protein] up-regulates EGFR by binding. PMID 8816440
2. [this protein] up-regulates ERBB3 by binding. PMID 8816440, PMID 12648465
3. [this protein] up-regulates ERBB4 by binding. PMID 8816440
4. [this protein] up-regulates PLCG1 by binding. PMID 1676673
5. [this protein] up-regulates SHC1 by binding. PMID 10085134
6. [this protein] represses the expression of hsa-miR-139-5p (microRNA) by deacetylation (indirect). PMID 21925125
7. [this protein] up-regulates the activity of ABL1 by phosphorylation. PMID 19275932
8. [this protein] up-regulates DOCK7 by phosphorylation at Tyr1257. PMID 18426980
9. [this protein] up-regulates the activity of EGFR by phosphorylation at Tyr1197. PMID 23027125
10. [this protein] up-regulates the activity of [this protein] by phosphorylation at Tyr1023, Tyr1222, Tyr1139, Tyr1248. PMID 1706616
11. [this protein] up-regulates [this protein] by phosphorylation at Tyr1248, Tyr1196, Tyr1221, Tyr1222. PMID 1706616, PMID 15156151
12. [this protein] up-regulates the activity of ERBB3 by phosphorylation. PMID 23912457
13. [this protein] up-regulates ESR1 by phosphorylation. PMID 15173068
14. [this protein] up-regulates the activity of ErbB receptor family (protein family) by phosphorylation. PMID 1706616
15. [this protein] up-regulates the activity of FASN by phosphorylation. PMID 27692180
16. [this protein] up-regulates the activity of MBD4 by phosphorylation. PMID 22964581
17. [this protein] up-regulates the activity of PTK2 by phosphorylation at Tyr397. PMID 27638858
18. [this protein] up-regulates the activity of SHCBP1 by phosphorylation at Ser273. PMID 35013128
19. [this protein] destabilizes BBC3 by phosphorylation at Tyr152, Tyr172, Tyr58. PMID 24236056
20. [this protein] down-regulates the activity of BBC3 by phosphorylation. PMID 24236056
21. [this protein] down-regulates CDK1 by phosphorylation at Tyr15. PMID 12049736
22. [this protein] down-regulates the activity of CTNNB1 by phosphorylation at Tyr654. PMID 23576562
23. [this protein] down-regulates [this protein] by phosphorylation at Tyr1112. PMID 1706616
24. [this protein] up-regulates GRB2 by relocalization. PMID 14967450
25. [this protein] up-regulates SHC3 by relocalization. PMID 16729043
26. [this protein] increases the expression of CXCL8 by transcriptional regulation (indirect). PMID 24041156
27. [this protein] increases the expression of MSI1 by transcriptional regulation (indirect). PMID 20443831
28. [this protein] increases the expression of NOTCH3 by transcriptional regulation (indirect). PMID 21743488

Regulator: ERBB2
Identifier: P04626
Protein name: Receptor tyrosine-protein kinase erbB-2